MNXR180698: fatty acid omega-hydroxylase (16:0)

Reaction: hexadecanoate (MNXM108) + reduced cytochrome P450 (MNXM12867) + O2 (MNXM735438) = omega hydroxy hexadecanoate (n-C16:0) (MNXM588480) + oxidized cytochrome P450 (MNXM66023) + H2O (WATER)
Not balanced or not checked.
Compounds:
- hexadecanoate (MNXM108; chebi:7896), C16H31O2, charge -1, SMILES CCCCCCCCCCCCCCCC(=O)[O-]
- reduced cytochrome P450 (MNXM12867; chebi:4058)
- O2 (MNXM735438; chebi:15379), O2, charge 0, SMILES O=O
- omega hydroxy hexadecanoate (n-C16:0) (MNXM588480; seedM:cpd30624)
- oxidized cytochrome P450 (MNXM66023; chebi:4057)
- H2O (WATER; mnx:WATER), H2O, charge 0, SMILES [H]O[H]

The same reaction in each source database:
- ModelSEED rxn34750 (fatty acid omega-hydroxylase (16:0); R_FAH160): O2 + Palmitate + Reduced flavoprotein (cytochrome P-450) = H2O + Oxidized flavoprotein (cytochrome P-450) + omega hydroxy hexadecanoate (n-C16:0)
